Toxoplasmosis (SBML model, repository biomodels-net/path2models)

Organism: Homo sapiens
Annotated as: KEGG hsa05145

Model of “Toxoplasmosis” in “Homo sapiens (human)”
Toxoplasma gondii is an obligate intracellular parasite that is prevalent worldwide. The tachyzoite form acquired by oral ingestion downmodulates proinflammatory signaling pathways via various mechanisms. During early infection, nuclear translocation of NFkB is temporally blocked and p38 MAPK phosphorylation is prevented, suppressing IL-12 production. Another pathway for IL-12 induction occurs through CCR5 dependent pathway, but parasitic induction of an eicosanoid LXA4 contributes to the downregulation of IL-12. Direct activation of STAT3 by the parasite enhance anti-inflammatory function of IL-10 and TGF beta. T. gondii can cause lifelong chronic infection by establishing an anti-apoptotic environment through induction of bcl-2 or IAPs and by redirecting LDL-mediated cholesterol transport to scavenge nutrients from the host.
Original Entry
KGML comment: “Creation date: Oct 19, 2010 14:17:40 +0900 (JST)”
KGML version was: 0.71

Compartments: Toxoplasmosis (size 1)

Species
- MYD88: symbol qual_MYD88; KEGG hsa:4615; GeneID 4615; OMIM:602170; Ensembl ENSG00000172936; UniProt Q99836 MYD88; UniProt B4DQ60 MYD88; UniProt B4DQ72 MYD88; hgnc HGNC:7562. Original Kegg Entry Description for “MYD88, MYD88D”: myeloid differentiation primary response gene (88)
- IRAK: symbol qual_IRAK; KEGG hsa:3654; KEGG hsa:51135; GeneID 3654; GeneID 51135; OMIM:300283; OMIM:606883; Ensembl ENSG00000184216; Ensembl ENSG00000198001. Original Kegg Entry Description for “IRAK1, IRAK, pelle”: interleukin-1 receptor-associated kinase 1 (EC:2.7.11.1) Description for “IRAK4, IPD1, IRAK-4, NY-REN-64, REN64”: interleukin-1 receptor-associated kinase 4 (EC:2.7.11.1)
- TRAF6: symbol qual_TRAF6; KEGG hsa:7189; GeneID 7189; OMIM:602355; Ensembl ENSG00000175104; UniProt Q9Y4K3 TRAF6; hgnc HGNC:12036. Original Kegg Entry Description for “TRAF6, MGC:3310, RNF85”: TNF receptor-associated factor 6
- MAP3K7: symbol qual_MAP3K7; KEGG hsa:6885; GeneID 6885; OMIM:602614; Ensembl ENSG00000135341; UniProt O43318 MAP3K7; hgnc HGNC:6859; EC 2.7.11.25. Original Kegg Entry Description for “MAP3K7, MEKK7, TAK1, TGF1a”: mitogen-activated protein kinase kinase kinase 7 (EC:2.7.11.25)
- TAB: symbol qual_TAB; KEGG hsa:10454; KEGG hsa:23118; GeneID 10454; GeneID 23118; OMIM:602615; OMIM:605101; Ensembl ENSG00000100324; Ensembl ENSG00000055208. Original Kegg Entry Description for “TAB1, 3'-Tab1, MAP3K7IP1, MGC57664”: TGF-beta activated kinase 1/MAP3K7 binding protein 1 Description for “TAB2, CHTD2, FLJ21885, KIAA0733, MAP3K7IP2”: TGF-beta activated kinase 1/MAP3K7 binding protein 2
- IKBKG: symbol qual_IKBKG; KEGG hsa:1147; KEGG hsa:3551; KEGG hsa:8517; GeneID 1147; GeneID 3551; GeneID 8517; OMIM:600664; OMIM:603258. Original Kegg Entry Description for “CHUK, IKBKA, IKK-alpha, IKK1, IKKA, NFKBIKA, TCF16”: conserved helix-loop-helix ubiquitous kinase Description for “IKBKB, FLJ33771, FLJ36218, FLJ38368, FLJ40509, IKK-beta, IKK2, IKKB, MGC131801, NFKBIKB”: inhibitor of kappa light polypeptide gene enhancer in B-cells, kinase beta (EC:2.7.11.10) Description for “IKBKG, AMCBX1, FIP-3, FIP3, Fip3p, IKK-gamma, IP, IP1, IP2, IPD2, NEMO”: inhibitor of kappa light polypeptide gene enhancer in B-cells, kinase gamma
- NFKBI: symbol qual_NFKBI; KEGG hsa:4792; KEGG hsa:4793; GeneID 4792; GeneID 4793; OMIM:164008; OMIM:604495; Ensembl ENSG00000100906; Ensembl ENSG00000104825. Original Kegg Entry Description for “NFKBIA, IKBA, MAD-3, NFKBI”: nuclear factor of kappa light polypeptide gene enhancer in B-cells inhibitor, alpha Description for “NFKBIB, IKBB, TRIP9”: nuclear factor of kappa light polypeptide gene enhancer in B-cells inhibitor, beta
- RELA: symbol qual_RELA; KEGG hsa:4790; KEGG hsa:5970; GeneID 4790; GeneID 5970; OMIM:164011; OMIM:164014; Ensembl ENSG00000109320; Ensembl ENSG00000173039. Original Kegg Entry Description for “NFKB1, DKFZp686C01211, EBP-1, KBF1, MGC54151, NF-kappa-B, NF-kappaB, NFKB-p105, NFKB-p50, NFkappaB, p105, p50”: nuclear factor of kappa light polypeptide gene enhancer in B-cells 1 Description for “RELA, MGC131774, NFKB3, p65”: v-rel reticuloendotheliosis viral oncogene homolog A (avian)
- MAPK: symbol qual_MAPK; KEGG hsa:5594; KEGG hsa:5595; GeneID 5594; GeneID 5595; OMIM:176948; OMIM:601795; Ensembl ENSG00000100030; Ensembl ENSG00000102882. Original Kegg Entry Description for “MAPK1, ERK, ERK2, ERT1, MAPK2, P42MAPK, PRKM1, PRKM2, p38, p40, p41, p41mapk”: mitogen-activated protein kinase 1 Description for “MAPK3, ERK-1, ERK1, ERT2, HS44KDAP, HUMKER1A, MGC20180, P44ERK1, P44MAPK, PRKM3, p44-ERK1, p44-MAPK”: mitogen-activated protein kinase 3
- MAPK: symbol qual_MAPK_1; KEGG hsa:5599; KEGG hsa:5601; KEGG hsa:5602; GeneID 5599; GeneID 5601; GeneID 5602; OMIM:601158; OMIM:602896. Original Kegg Entry Description for “MAPK8, JNK, JNK1, JNK1A2, JNK21B1/2, PRKM8, SAPK1”: mitogen-activated protein kinase 8 Description for “MAPK9, JNK-55, JNK2, JNK2A, JNK2ALPHA, JNK2B, JNK2BETA, PRKM9, SAPK, p54a, p54aSAPK”: mitogen-activated protein kinase 9 (EC:2.7.11.24) Description for “MAPK10, FLJ12099, FLJ33785, JNK3, JNK3A, MGC50974, PRKM10, p493F12, p54bSAPK”: mitogen-activated protein kinase 10 (EC:2.7.11.24)
- MAPK1: symbol qual_MAPK1; KEGG hsa:1432; KEGG hsa:5600; KEGG hsa:5603; KEGG hsa:6300; GeneID 1432; GeneID 5600; GeneID 5603; GeneID 6300. Original Kegg Entry Description for “MAPK14, CSBP, CSBP1, CSBP2, CSPB1, EXIP, Mxi2, PRKM14, PRKM15, RK, SAPK2A, p38, p38ALPHA”: mitogen-activated protein kinase 14 (EC:2.7.11.24) Description for “MAPK11, P38B, P38BETA2, PRKM11, SAPK2, SAPK2B, p38-2, p38Beta”: mitogen-activated protein kinase 11 (EC:2.7.11.24) Description for “MAPK13, MGC99536, PRKM13, SAPK4, p38delta”: mitogen-activated protein kinase 13 (EC:2.7.11.24) Description for “MAPK12, ERK3, ERK6, P38GAMMA, PRKM12, SAPK-3, SAPK3”: mitogen-activated protein kinase 12
- MAP2K: symbol qual_MAP2K; KEGG hsa:5606; KEGG hsa:5608; GeneID 5606; GeneID 5608; OMIM:602315; OMIM:601254; Ensembl ENSG00000034152; Ensembl ENSG00000108984. Original Kegg Entry Description for “MAP2K3, MAPKK3, MEK3, MKK3, PRKMK3”: mitogen-activated protein kinase kinase 3 (EC:2.7.12.2) Description for “MAP2K6, MAPKK6, MEK6, MKK6, PRKMK6, SAPKK3”: mitogen-activated protein kinase kinase 6 (EC:2.7.12.2)
- GNA: symbol qual_GNA; KEGG hsa:2770; KEGG hsa:2771; KEGG hsa:2773; KEGG hsa:2775; GeneID 2770; GeneID 2771; GeneID 2773; GeneID 2775. Original Kegg Entry Description for “GNAI1, Gi”: guanine nucleotide binding protein (G protein), alpha inhibiting activity polypeptide 1 Description for “GNAI2, GIP, GNAI2B, H_LUCA15.1, H_LUCA16.1”: guanine nucleotide binding protein (G protein), alpha inhibiting activity polypeptide 2 Description for “GNAI3, 87U6, FLJ26559”: guanine nucleotide binding protein (G protein), alpha inhibiting activity polypeptide 3 Description for “GNAO1, DKFZp686O0962, G-ALPHA-o, GNAO”: guanine nucleotide binding protein (G protein), alpha activating activity polypeptide O
- IL12: symbol qual_IL12; KEGG hsa:3592; KEGG hsa:3593; GeneID 3592; GeneID 3593; OMIM:161560; OMIM:161561; Ensembl ENSG00000168811; Ensembl ENSG00000113302. Original Kegg Entry Description for “IL12A, CLMF, IL-12A, NFSK, NKSF1, P35”: interleukin 12A (natural killer cell stimulatory factor 1, cytotoxic lymphocyte maturation factor 1, p35) Description for “IL12B, CLMF, CLMF2, IL-12B, NKSF, NKSF2”: interleukin 12B (natural killer cell stimulatory factor 2, cytotoxic lymphocyte maturation factor 2, p40)
- TNF: symbol qual_TNF; KEGG hsa:7124; GeneID 7124; OMIM:191160; Ensembl ENSG00000232810; UniProt P01375 TNF; UniProt C1K3N5; UniProt Q5STB3; hgnc HGNC:11892. Original Kegg Entry Description for “TNF, DIF, TNF-alpha, TNFA, TNFSF2”: tumor necrosis factor
- BCL2: symbol qual_BCL2; KEGG hsa:596; KEGG hsa:598; GeneID 596; GeneID 598; OMIM:151430; OMIM:600039; Ensembl ENSG00000171791; Ensembl ENSG00000171552. Original Kegg Entry Description for “BCL2, Bcl-2, PPP1R50”: B-cell CLL/lymphoma 2 Description for “BCL2L1, BCL-XL/S, BCL2L, BCLX, BCLXL, BCLXS, Bcl-X, DKFZp781P2092, PPP1R52, bcl-xL, bcl-xS”: BCL2-like 1
- XIAP: symbol qual_XIAP; KEGG hsa:329; KEGG hsa:330; KEGG hsa:331; GeneID 329; GeneID 330; GeneID 331; OMIM:601712; OMIM:601721. Original Kegg Entry Description for “BIRC2, API1, HIAP2, Hiap-2, MIHB, RNF48, c-IAP1, cIAP1”: baculoviral IAP repeat containing 2 Description for “BIRC3, AIP1, API2, CIAP2, HAIP1, HIAP1, MALT2, MIHC, RNF49, c-IAP2”: baculoviral IAP repeat containing 3 Description for “XIAP, API3, BIRC4, FLJ26913, IAP-3, ILP1, MIHA, XLP2, hIAP-3, hIAP3”: X-linked inhibitor of apoptosis
- NOS2: symbol qual_NOS2; KEGG hsa:4843; GeneID 4843; OMIM:163730; Ensembl ENSG00000007171; UniProt P35228 NOS2; hgnc HGNC:7873; EC 1.14.13.39. Original Kegg Entry Description for “NOS2, HEP-NOS, INOS, NOS, NOS2A”: nitric oxide synthase 2, inducible
- JAK: symbol qual_JAK; KEGG hsa:3716; KEGG hsa:3717; GeneID 3716; GeneID 3717; OMIM:147795; OMIM:147796; Ensembl ENSG00000162434; Ensembl ENSG00000096968. Original Kegg Entry Description for “JAK1, JAK1A, JAK1B, JTK3”: Janus kinase 1 (EC:2.7.10.2) Description for “JAK2, JTK10”: Janus kinase 2
- STAT1: symbol qual_STAT1; KEGG hsa:6772; GeneID 6772; OMIM:600555; Ensembl ENSG00000115415; UniProt P42224 STAT1; hgnc HGNC:11362. Original Kegg Entry Description for “STAT1, CANDF7, DKFZp686B04100, ISGF-3, STAT91”: signal transducer and activator of transcription 1, 91kDa
- CIITA: symbol qual_CIITA; KEGG hsa:4261; GeneID 4261; OMIM:600005; Ensembl ENSG00000179583; UniProt P33076 CIITA; UniProt Q66X48; hgnc HGNC:7067. Original Kegg Entry Description for “CIITA, C2TA, CIITAIV, MHC2TA, NLRA”: class II, major histocompatibility complex, transactivator
- IRGM: symbol qual_IRGM; KEGG hsa:345611; GeneID 345611; OMIM:608212; Ensembl ENSG00000237693; UniProt A1A4Y4 IRGM; hgnc HGNC:29597; EC 3.6.5.-. Original Kegg Entry Description for “IRGM, IFI1, IRGM1, LRG-47, LRG47, MGC149263, MGC149264”: immunity-related GTPase family, M
- HLA-D: symbol qual_HLAD; KEGG hsa:100133583; KEGG hsa:3108; KEGG hsa:3109; KEGG hsa:3111; KEGG hsa:3112; KEGG hsa:3113; KEGG hsa:3115; KEGG hsa:3117. Original Kegg Entry Description for “HLA-DMA, D6S222E, DMA, HLADM, RING6”: major histocompatibility complex, class II, DM alpha Description for “HLA-DMB, D6S221E, RING7”: major histocompatibility complex, class II, DM beta Description for “HLA-DOA, HLA-DNA, HLA-DZA, HLADZ”: major histocompatibility complex, class II, DO alpha Description for “HLA-DOB, DOB, FLJ57033”: major histocompatibility complex, class II, DO beta Description for “HLA-DPA1, DP(W3), DP(W4), HLA-DP1A, HLADP, HLASB, PLT1”: major histocompatibility complex, class II, DP alpha 1 Description for “HLA-DPB1, DPB1, FLJ57621, FLJ610
- ALOX5: symbol qual_ALOX5; KEGG hsa:240; GeneID 240; OMIM:152390; Ensembl ENSG00000012779; UniProt P09917 ALOX5; hgnc HGNC:435; EC 1.13.11.34. Original Kegg Entry Description for “ALOX5, 5-LO, 5-LOX, 5LPG, LOG5, MGC163204”: arachidonate 5-lipoxygenase
- SOCS1: symbol qual_SOCS1; KEGG hsa:8651; GeneID 8651; OMIM:603597; Ensembl ENSG00000185338; UniProt O15524 SOCS1; UniProt Q4JHT5; hgnc HGNC:19383. Original Kegg Entry Description for “SOCS1, CIS1, CISH1, JAB, SOCS-1, SSI-1, SSI1, TIP3”: suppressor of cytokine signaling 1
- LXA4: symbol qual_LXA4; KEGG C06314; CHEBI:6498. Original Kegg Entry (7E,9E,11Z,13E)-(5S,6R,15S)-5,6,15-Trihydroxyicosa-7,9,11,13-tetraenoic acid All given names: Lipoxin A4 LXA4 5S,6R,15S-Trihydroxy-7E,9E,11Z,13E-eicosatetraenoic acid (7E,9E,11Z,13E)-(5S,6R,15S)-5,6,15-Trihydroxyicosa-7,9,11,13-tetraenoic acid Formula: C20H32O5
- CYCS: symbol qual_CYCS; KEGG hsa:54205; GeneID 54205; OMIM:123970; Ensembl ENSG00000172115; UniProt P99999 CYCS; hgnc HGNC:19986. Original Kegg Entry Description for “CYCS, CYC, HCS, THC4”: cytochrome c, somatic
- STAT3: symbol qual_STAT3; KEGG hsa:6774; GeneID 6774; OMIM:102582; Ensembl ENSG00000168610; UniProt P40763 STAT3; hgnc HGNC:11364. Original Kegg Entry Description for “STAT3, APRF, FLJ20882, HIES, MGC16063”: signal transducer and activator of transcription 3 (acute-phase response factor)
- CASP9: symbol qual_CASP9; KEGG hsa:842; GeneID 842; OMIM:602234; Ensembl ENSG00000132906; UniProt P55211 CASP9; UniProt Q59GG2; UniProt B4E1A3 CASP9; hgnc HGNC:1511. Original Kegg Entry Description for “CASP9, APAF-3, APAF3, CASPASE-9c, ICE-LAP6, MCH6, PPP1R56”: caspase 9, apoptosis-related cysteine peptidase
- CASP3: symbol qual_CASP3; KEGG hsa:836; GeneID 836; OMIM:600636; Ensembl ENSG00000164305; UniProt P42574 CASP3; hgnc HGNC:1504; EC 3.4.22.56. Original Kegg Entry Description for “CASP3, CPP32, CPP32B, SCA-1”: caspase 3, apoptosis-related cysteine peptidase
- CASP8: symbol qual_CASP8; KEGG hsa:841; GeneID 841; OMIM:601763; Ensembl ENSG00000064012; UniProt Q14790 CASP8; hgnc HGNC:1509; EC 3.4.22.61. Original Kegg Entry Description for “CASP8, ALPS2B, CAP4, Casp-8, FLICE, FLJ17672, MACH, MCH5, MGC78473”: caspase 8, apoptosis-related cysteine peptidase
- PIK3: symbol qual_PIK3; KEGG hsa:23533; KEGG hsa:5290; KEGG hsa:5291; KEGG hsa:5293; KEGG hsa:5294; KEGG hsa:5295; KEGG hsa:5296; KEGG hsa:8503. Original Kegg Entry Description for “PIK3R5, F730038I15Rik, FLJ26116, FOAP-2, P101-PI3K, p101”: phosphoinositide-3-kinase, regulatory subunit 5 Description for “PIK3CA, MGC142161, MGC142163, PI3K, p110-alpha”: phosphoinositide-3-kinase, catalytic, alpha polypeptide Description for “PIK3CB, DKFZp779K1237, MGC133043, P110BETA, PI3K, PI3KBETA, PIK3C1”: phosphoinositide-3-kinase, catalytic, beta polypeptide (EC:2.7.1.153) Description for “PIK3CD, P110DELTA, PI3K, p110D”: phosphoinositide-3-kinase, catalytic, delta polypeptide (EC:2.7.1.153) Description for “PIK3CG, PI3CG, PI3K, PI3Kgamma, PIK3”: p
- PDK1: symbol qual_PDK1; KEGG hsa:5163; GeneID 5163; OMIM:602524; Ensembl ENSG00000152256; UniProt Q15118 PDK1; hgnc HGNC:8809; EC 2.7.11.2. Original Kegg Entry Description for “PDK1”: pyruvate dehydrogenase kinase, isozyme 1 (EC:2.7.11.2)
- AKT: symbol qual_AKT; KEGG hsa:10000; KEGG hsa:207; KEGG hsa:208; GeneID 10000; GeneID 207; GeneID 208; OMIM:611223; OMIM:164730. Original Kegg Entry Description for “AKT3, DKFZp434N0250, PKB-GAMMA, PKBG, PRKBG, RAC-PK-gamma, RAC-gamma, STK-2”: v-akt murine thymoma viral oncogene homolog 3 (protein kinase B, gamma) (EC:2.7.11.1) Description for “AKT1, AKT, MGC99656, PKB, PKB-ALPHA, PRKBA, RAC, RAC-ALPHA”: v-akt murine thymoma viral oncogene homolog 1 Description for “AKT2, PKBB, PKBBETA, PRKBB, RAC-BETA”: v-akt murine thymoma viral oncogene homolog 2
- Phosphatidylinositol-3,4,5-trisphosphate: symbol qual_Phosphatidylinositol345trisphosphate; KEGG C05981; CHEBI:16618. Original Kegg Entry 1,2-Diacyl-sn-glycero-3-phospho-(1'-myo-inositol-3',4',5'-bisphosphate) All given names: Phosphatidylinositol-3,4,5-trisphosphate 1-Phosphatidyl-1D-myo-inositol 3,4,5-trisphosphate 1,2-Diacyl-sn-glycero-3-phospho-(1'-myo-inositol-3',4',5'-bisphosphate) Formula: C11H20O22P4R2
- ITG: symbol qual_ITG; KEGG hsa:3655; KEGG hsa:3688; GeneID 3655; GeneID 3688; OMIM:147556; OMIM:135630; Ensembl ENSG00000091409; Ensembl ENSG00000150093. Original Kegg Entry Description for “ITGA6, CD49f, DKFZp686J01244, FLJ18737, ITGA6B, VLA-6”: integrin, alpha 6 Description for “ITGB1, CD29, FNRB, GPIIA, MDF2, MSK12, VLA-BETA, VLAB”: integrin, beta 1 (fibronectin receptor, beta polypeptide, antigen CD29 includes MDF2, MSK12)
- Ca2+: symbol qual_Ca2; KEGG C00076; CHEBI:29108. Original Kegg Entry Calcium ion All given names: Calcium cation Ca2+ Calcium(2+) Calcium ion Formula: Ca
- PLA2G10: symbol qual_PLA2G10; KEGG hsa:100137049; KEGG hsa:123745; KEGG hsa:26279; KEGG hsa:30814; KEGG hsa:391013; KEGG hsa:50487; KEGG hsa:5319; KEGG hsa:5320. Original Kegg Entry Description for “PLA2G4B, DKFZp686N12131, FLJ17693, FLJ42498, FLJ53173, HsT16992, cPLA2-beta”: phospholipase A2, group IVB (cytosolic) (EC:3.1.1.4) Description for “PLA2G4E, FLJ45651, MGC126633, MGC126661”: phospholipase A2, group IVE (EC:3.1.1.4) Description for “PLA2G2D, SPLASH, sPLA2S”: phospholipase A2, group IID (EC:3.1.1.4) Description for “PLA2G2E”: phospholipase A2, group IIE (EC:3.1.1.4) Description for “PLA2G2C”: phospholipase A2, group IIC (EC:3.1.1.4) Description for “PLA2G3, GIII-SPLA2, SPLA2III”: phospholipase A2, group III (EC:3.1.1.4) Description for “PLA2G1
- LAM: symbol qual_LAM; KEGG hsa:10319; KEGG hsa:22798; KEGG hsa:284217; KEGG hsa:3908; KEGG hsa:3909; KEGG hsa:3910; KEGG hsa:3911; KEGG hsa:3912. Original Kegg Entry Description for “LAMC3, DKFZp434E202, OCCM”: laminin, gamma 3 Description for “LAMB4”: laminin, beta 4 Description for “LAMA1, LAMA, S-LAM-alpha”: laminin, alpha 1 Description for “LAMA2, LAMM”: laminin, alpha 2 Description for “LAMA3, BM600, E170, LAMNA, LOCS, lama3a”: laminin, alpha 3 Description for “LAMA4, DKFZp686D23145, LAMA3, LAMA4*-1”: laminin, alpha 4 Description for “LAMA5, KIAA1907”: laminin, alpha 5 Description for “LAMB1, CLM, MGC142015”: laminin, beta 1 Description for “LAMB2, LAMS, NPHS5”: laminin, beta 2 (laminin S) Description for “LAMB3, BM600-125KDA, FLJ9
- LY96: symbol qual_LY96; KEGG hsa:23643; GeneID 23643; OMIM:605243; Ensembl ENSG00000154589; UniProt Q9Y6Y9 LY96; UniProt E5RJJ7 LY96; hgnc HGNC:17156. Original Kegg Entry Description for “LY96, ESOP-1, MD-2, MD2, ly-96”: lymphocyte antigen 96
- TLR4: symbol qual_TLR4; KEGG hsa:7099; GeneID 7099; OMIM:603030; Ensembl ENSG00000136869; UniProt O00206 TLR4; UniProt D1CS53 TLR4; hgnc HGNC:11850. Original Kegg Entry Description for “TLR4, ARMD10, CD284, TOLL, hToll”: toll-like receptor 4
- HSPA: symbol qual_HSPA; KEGG hsa:3303; KEGG hsa:3304; KEGG hsa:3305; KEGG hsa:3306; KEGG hsa:3310; KEGG hsa:3312; GeneID 3303; GeneID 3304. Original Kegg Entry Description for “HSPA1A, FLJ54303, FLJ54370, FLJ54392, FLJ54408, FLJ75127, HSP70-1, HSP70-1A, HSP70I, HSP72, HSPA1, HSPA1B”: heat shock 70kDa protein 1A Description for “HSPA1B, FLJ54328, HSP70-1B, HSP70-2, HSPA1A”: heat shock 70kDa protein 1B Description for “HSPA1L, HSP70-1L, HSP70-HOM, HSP70T, hum70t”: heat shock 70kDa protein 1-like Description for “HSPA2, HSP70-2, HSP70-3”: heat shock 70kDa protein 2 Description for “HSPA6”: heat shock 70kDa protein 6 (HSP70B') Description for “HSPA8, HSC54, HSC70, HSC71, HSP71, HSP73, HSPA10, LAP1, MGC131511, MGC29929, NIP71”: heat sh
- TLR2: symbol qual_TLR2; KEGG hsa:7097; GeneID 7097; OMIM:603028; UniProt O60603 TLR2; UniProt B3KWR9; UniProt D1CS45 TLR2; hgnc HGNC:11848. Original Kegg Entry Description for “TLR2, CD282, TIL4”: toll-like receptor 2
- IFNG: symbol qual_IFNG; KEGG hsa:3458; GeneID 3458; OMIM:147570; Ensembl ENSG00000111537; UniProt P01579 IFNG; hgnc HGNC:5438. Original Kegg Entry Description for “IFNG, IFG, IFI”: interferon, gamma
- IFNGR: symbol qual_IFNGR; KEGG hsa:3459; KEGG hsa:3460; GeneID 3459; GeneID 3460; OMIM:107470; OMIM:147569; Ensembl ENSG00000027697; Ensembl ENSG00000159128. Original Kegg Entry Description for “IFNGR1, CD119, FLJ45734, IFNGR”: interferon gamma receptor 1 Description for “IFNGR2, AF-1, IFGR2, IFNGT1”: interferon gamma receptor 2 (interferon gamma transducer 1)
- CCR5: symbol qual_CCR5; KEGG hsa:1234; GeneID 1234; OMIM:601373; Ensembl ENSG00000160791; UniProt P51681 CCR5; UniProt Q38L21; hgnc HGNC:1606. Original Kegg Entry Description for “CCR5, CC-CKR-5, CCCKR5, CD195, CKR-5, CKR5, CMKBR5, FLJ78003, IDDM22”: chemokine (C-C motif) receptor 5
- PPIF: symbol qual_PPIF; KEGG hsa:10105; GeneID 10105; OMIM:604486; Ensembl ENSG00000108179; UniProt P30405 PPIF; hgnc HGNC:9259; EC 5.2.1.8. Original Kegg Entry Description for “PPIF, CYP3, Cyp-D, FLJ90798, MGC117207”: peptidylprolyl isomerase F (EC:5.2.1.8)
- CD40LG: symbol qual_CD40LG; KEGG hsa:959; GeneID 959; OMIM:300386; Ensembl ENSG00000102245; UniProt P29965 CD40LG; hgnc HGNC:11935. Original Kegg Entry Description for “CD40LG, CD154, CD40L, HIGM1, IGM, IMD3, T-BAM, TNFSF5, TRAP, gp39, hCD40L”: CD40 ligand
- CD40: symbol qual_CD40; KEGG hsa:958; GeneID 958; OMIM:109535; Ensembl ENSG00000101017; UniProt P25942 CD40; hgnc HGNC:11919. Original Kegg Entry Description for “CD40, Bp50, CDW40, MGC9013, TNFRSF5, p50”: CD40 molecule, TNF receptor superfamily member 5
- Apoptosis: symbol qual_Apoptosis; KEGG hsa04210; GO:0006915. Original Kegg Entry Apoptosis - Homo sapiens (human)
- Jak-STAT signaling pathway: symbol qual_JakSTAT_signaling_pathway; KEGG hsa04630; GO:0007259. Original Kegg Entry Jak-STAT signaling pathway - Homo sapiens (human)
- MAPK signaling pathway: symbol qual_MAPK_signaling_pathway; KEGG hsa04010. Original Kegg Entry MAPK signaling pathway - Homo sapiens (human)
- Toll-like receptor signaling pathway: symbol qual_Tolllike_receptor_signaling_pathway; KEGG hsa04620. Original Kegg Entry Toll-like receptor signaling pathway - Homo sapiens (human)
- Arachidonic acid metabolism: symbol qual_Arachidonic_acid_metabolism; KEGG hsa00590; GO:0019369. Original Kegg Entry Arachidonic acid metabolism - Homo sapiens (human)
- BAD: symbol qual_BAD; KEGG hsa:572; GeneID 572; OMIM:603167; Ensembl ENSG00000002330; UniProt Q92934 BAD; UniProt Q6FH21 BAD; hgnc HGNC:936. Original Kegg Entry Description for “BAD, BBC2, BCL2L8”: BCL2-associated agonist of cell death
- TNFRSF1A: symbol qual_TNFRSF1A; KEGG hsa:7132; GeneID 7132; OMIM:191190; Ensembl ENSG00000067182; UniProt P19438 TNFRSF1A; hgnc HGNC:11916. Original Kegg Entry Description for “TNFRSF1A, CD120a, FPF, MGC19588, TBP1, TNF-R, TNF-R-I, TNF-R55, TNFAR, TNFR1, TNFR55, TNFR60, p55, p55-R, p60”: tumor necrosis factor receptor superfamily, member 1A
- LDLR: symbol qual_LDLR; KEGG hsa:3949; GeneID 3949; OMIM:606945; Ensembl ENSG00000130164; UniProt P01130 LDLR; UniProt Q59FQ1 LDLR; UniProt B4DTQ3 LDLR; UniProt B4DR00 LDLR. Original Kegg Entry Description for “LDLR, FH, FHC, LDLCQ2”: low density lipoprotein receptor
- Endocytosis: symbol qual_Endocytosis; KEGG hsa04144; GO:0006897. Original Kegg Entry Endocytosis - Homo sapiens (human)
- IL10: symbol qual_IL10; KEGG hsa:3586; GeneID 3586; OMIM:124092; Ensembl ENSG00000136634; UniProt P22301 IL10; UniProt Q6FGW4; hgnc HGNC:5962. Original Kegg Entry Description for “IL10, CSIF, IL-10, IL10A, MGC126450, MGC126451, TGIF”: interleukin 10
- TGFB: symbol qual_TGFB; KEGG hsa:7040; KEGG hsa:7042; KEGG hsa:7043; GeneID 7040; GeneID 7042; GeneID 7043; OMIM:190180; OMIM:190220. Original Kegg Entry Description for “TGFB1, CED, DPD1, LAP, TGFB, TGFbeta”: transforming growth factor, beta 1 Description for “TGFB2, MGC116892, TGF-beta2”: transforming growth factor, beta 2 Description for “TGFB3, ARVD, FLJ16571, TGF-beta3”: transforming growth factor, beta 3
- IL10R: symbol qual_IL10R; KEGG hsa:3587; KEGG hsa:3588; GeneID 3587; GeneID 3588; OMIM:146933; OMIM:123889; Ensembl ENSG00000110324; Ensembl ENSG00000243646. Original Kegg Entry Description for “IL10RA, CD210a, CDW210A, HIL-10R, IL-10R1, IL10R”: interleukin 10 receptor, alpha Description for “IL10RB, CDW210B, CRF2-4, CRFB4, D21S58, D21S66, IL-10R2”: interleukin 10 receptor, beta
- TYK2: symbol qual_TYK2; KEGG hsa:3716; KEGG hsa:7297; GeneID 3716; GeneID 7297; OMIM:147795; OMIM:176941; Ensembl ENSG00000162434; Ensembl ENSG00000105397. Original Kegg Entry Description for “JAK1, JAK1A, JAK1B, JTK3”: Janus kinase 1 (EC:2.7.10.2) Description for “TYK2, JTK1”: tyrosine kinase 2 (EC:2.7.10.2)
- undefined: symbol qual_undefined; KEGG hsa:6885; KEGG hsa:10454; KEGG hsa:23118. Original Kegg Entry This species is a group, consisting of 2 components: MAP3K7 TAB

Logical rules
- IFNGR: 
   inputs: IFNG (regulates)
- JAK: 
   inputs: IFNGR (regulates)
- STAT1: 
   inputs: JAK (activates)
- CIITA: 
   inputs: STAT1 (activates)
- JAK: 
   inputs: SOCS1 (inhibits)
- IRAK: 
   inputs: MYD88 (activates)
- TRAF6: 
   inputs: IRAK (activates)
- undefined: 
   inputs: TRAF6 (activates)
- MAP2K: 
   inputs: MAP3K7 (activates)
- MAPK1: 
   inputs: MAP2K (activates)
- MAPK (qual_MAPK_1): 
   inputs: MAP3K7 (activates)
- MAPK (qual_MAPK): 
   inputs: MAP3K7 (activates)
- IKBKG: 
   inputs: MAP3K7 (activates)
- NFKBI: 
   inputs: IKBKG (activates)
- RELA: 
   inputs: NFKBI (regulates)
- TLR4: 
   inputs: LY96 (regulates)
- MYD88: 
   inputs: TLR4 (activates)
- TLR2: 
   inputs: HSPA (regulates)
- MYD88: 
   inputs: TLR2 (activates)
- ITG: 
   inputs: LAM (regulates)
- TNFRSF1A: 
   inputs: TNF (regulates)
- CASP8: 
   inputs: TNFRSF1A (activates)
- CASP9: 
   inputs: CYCS (activates)
- CASP3: 
   inputs: CASP9 (activates)
- CASP3: 
   inputs: CASP8 (activates)
- PIK3: 
   inputs: GNA (activates)
- PDK1: 
   inputs: PIK3 (activates)
- AKT: 
   inputs: PDK1 (activates)
- BAD: 
   inputs: AKT (inhibits)
- CD40: 
   inputs: CD40LG (regulates)
- CCR5: 
   inputs: PPIF (activates)
- GNA: 
   inputs: CCR5 (activates)
- IL10R: 
   inputs: IL10 (regulates)
- TYK2: 
   inputs: IL10R (regulates)
- STAT3: 
   inputs: TYK2 (activates)
- CASP9: 
   inputs: XIAP (inhibits)
- CASP3: 
   inputs: XIAP (inhibits)
- LXA4: 
   inputs: ALOX5 (regulates)
- PLA2G10: 
   inputs: Ca2+ (regulates)